Regulator: ATR
Type: protein
Organism: Homo sapiens
Identifier: Q13535
Protein name: Serine/threonine-protein kinase ATR

Targets:
1. ATR up-regulates CDS1 (indirect). PMID 15530773
2. ATR down-regulates PI4K2A (indirect). PMID 18082599
3. ATR up-regulates XPC by binding. PMID 23422745
4. ATR up-regulates the activity of AKAP12 by phosphorylation at Ser732. PMID 27683220
5. ATR up-regulates the activity of ATM by phosphorylation at Ser1981. PMID 17124492
6. ATR up-regulates ATRIP by phosphorylation at Ser68, Ser72. PMID 15451423
7. ATR up-regulates the activity of BLM by phosphorylation. PMID 11916980
8. ATR up-regulates the activity of BRCA1 by phosphorylation at Ser1143, Thr1394, Ser1423, Ser1457, Ser1280, Ser1387. PMID 11114888, PMID 11278964
9. ATR up-regulates BRCA1 by phosphorylation. PMID 23422745
10. ATR up-regulates the activity of CCAR2 by phosphorylation at Thr454. PMID 22735644
11. ATR up-regulates the activity of CDC25C by phosphorylation at Ser216. PMID 28264028
12. ATR up-regulates CHEK1 by phosphorylation at Ser345, Ser317. PMID 15775976
13. ATR up-regulates the activity of CHEK2 by phosphorylation at Thr68. PMID 10973490
14. ATR up-regulates the activity of CHKA by phosphorylation. PMID 16085356
15. ATR up-regulates the activity of DCK by phosphorylation at Ser74. PMID 26620371
16. ATR stabilizes E2F1 by phosphorylation at Ser31. PMID 11459832
17. ATR stabilizes ETV1 by phosphorylation. PMID 23284306
18. ATR up-regulates FANCA by phosphorylation at Ser1449. PMID 19109555
19. ATR up-regulates FANCD2 by phosphorylation at Thr691, Ser717. PMID 16943440
20. ATR up-regulates the activity of FANCI by phosphorylation. PMID 23723247
21. ATR up-regulates the activity of H2AX by phosphorylation at Ser140. PMID 27442013
22. ATR stabilizes KIFC1 by phosphorylation at Ser26. PMID 33397932
23. ATR up-regulates KMT2A by phosphorylation at Ser516. PMID 4709074
24. ATR up-regulates the activity of MCC by phosphorylation at Ser118, Ser120. PMID 21779472
25. ATR up-regulates MCM4 by phosphorylation. PMID 21070963
26. ATR up-regulates MCM6 by phosphorylation. PMID 21070963
27. ATR up-regulates NBN by phosphorylation at Ser343. PMID 17526493
28. ATR up-regulates the activity of PALB2 by phosphorylation. PMID 28089683
29. ATR up-regulates POLH by phosphorylation at Ser601. PMID 21242293
30. ATR up-regulates PRKDC by phosphorylation at Thr2609. PMID 16908529
31. ATR up-regulates the activity of RAD17 by phosphorylation at Ser646, Ser656. PMID 11687627
32. ATR up-regulates RBBP8 by phosphorylation at Thr859. PMID 23273981
33. ATR stabilizes TP53 by phosphorylation at Ser15. PMID 11865061
34. ATR up-regulates the activity of UPF1 by phosphorylation. PMID 29192227
35. ATR stabilizes USP20 by phosphorylation. PMID 25355518
36. ATR up-regulates the activity of USP28 by phosphorylation at Ser67, Ser714. PMID 31938050
37. ATR up-regulates the activity of WDHD1 by phosphorylation at Thr826. PMID 26082189
38. ATR up-regulates the activity of XPA by phosphorylation at Ser196, Ser173. PMID 30327428, PMID 16540648
39. ATR up-regulates XPA by phosphorylation at Ser196. PMID 16540648, PMID 23178497
40. ATR up-regulates the activity of XRCC3 by phosphorylation at Ser225. PMID 23438602
41. ATR up-regulates the activity of ZDHHC13 by phosphorylation at Ser8. PMID 28869973
42. ATR down-regulates the activity of CDC25A by phosphorylation. PMID 29054375
43. ATR down-regulates CREB1 by phosphorylation at Ser107. PMID 15073328
44. ATR down-regulates DBF4 by phosphorylation at Thr449, Ser539, Ser502. PMID 22123827
45. ATR down-regulates the activity of MDM2 by phosphorylation at Ser407. PMID 14654783
46. ATR down-regulates the activity of PARP1 by phosphorylation at Ser179. PMID 33811702
47. ATR down-regulates PARP1 by phosphorylation at Ser179. PMID 33811702
48. ATR down-regulates the activity of SIAH1 by phosphorylation at Ser19. PMID 18536714
49. ATR down-regulates the activity of SMARCAL1 by phosphorylation at Ser652. PMID 23873943
50. ATR down-regulates the activity of USP20 by phosphorylation. PMID 25355518
51. ATR down-regulates the quantity of WRN by phosphorylation at Ser1141. PMID 26695548
52. ATR destabilizes WRN by phosphorylation at Ser1141. PMID 26695548
53. ATR acts, with unknown effect, on MCM2 by phosphorylation at Ser108. PMID 15210935
54. ATR acts, with unknown effect, on RPA2 by phosphorylation at Ser33. PMID 19843584